PRPF31
Organism: Homo sapiens
Identifier: Q8WWY3
Protein name: U4/U6 small nuclear ribonucleoprotein Prp31

Regulation collected from pathway and interaction resources:
1. Signalling regulators without a cited paper, each acts on PRPF31: CDK2 [HPRD, PhosphoSite, iPTMnet, phosphoELM]
2. E2F4 (Transcription factor E2F4) regulates transcription of PRPF31 [ARACNe-GTEx, HTRIdb, ReMap, DoRothEA confidence C; PMID 17531812]
3. Phosphorylation at Ser445 by CDK2 [HPRD, PhosphoSite, phosphoELM]
4. Phosphorylation at Ser446 by CDK2 [HPRD, PhosphoSite, phosphoELM]
5. Phosphorylation at Ser450 by CDK2 [HPRD, PhosphoSite, phosphoELM]
6. Phosphorylation at Ser451 by CDK2 [HPRD, PhosphoSite, phosphoELM]
7. Phosphorylation at Thr455 by CDK2 [HPRD, PhosphoSite, phosphoELM]
8. Binding partners, no direction known: BICD2 [HINT, HuRI; PMID 34133714]; C1QTNF1 [HINT, HuRI, IntAct; PMID 25910212, 32296183]; CALCOCO2 [HINT, IntAct; PMID 25910212, 25416956]; CARD14 [HuRI, IntAct; PMID 32296183]; CCDC33 [HINT, HuRI; PMID 25910212]; CCDC57 [HINT, HuRI, IntAct; PMID 25910212, 32296183]; CCNDBP1 [HuRI, IntAct; PMID 27107012, 32296183]; CEP70 [HINT, HuRI, IntAct; PMID 25910212, 25416956, 32296183]; EFEMP2 [HINT, HuRI, IntAct; PMID 25910212, 32296183]; GOLGA2 [HINT, IntAct; PMID 25910212, 25416956, 27107012, 32296183]; HNRNPK [HINT, HuRI, IntAct; PMID 25910212, 27107012, 32296183]; JAKMIP2 [HINT, IntAct; PMID 25910212, 25416956, 27107012]; KCTD6 [HINT, HuRI, IntAct; PMID 25910212, 25416956, 31515488, 32296183]; KHDRBS2 [HINT, IntAct; PMID 25910212, 25416956, 27107012]; KHDRBS3 [HINT, IntAct; PMID 25910212, 25416956]; KRT15 [HINT, HuRI, IntAct; PMID 25910212, 25416956, 32296183]; KRT31 [HINT, HuRI; PMID 34133714]; KRT40 [HINT, IntAct; PMID 25910212, 25416956]; KRTAP10-8 [HINT, HuRI, IntAct; PMID 25910212, 25416956, 32296183]; KRTAP10-9 [HINT, IntAct; PMID 25910212, 25416956]; LDOC1 [HINT, HuRI, IntAct; PMID 25910212, 25416956, 31515488, 32296183]; LURAP1 [HINT, IntAct; PMID 25910212, 25416956]; MDFI [HINT, IntAct; PMID 25910212, 27107012]; MID2 [HINT, HuRI, IntAct; PMID 25910212, 25416956, 32296183]; MIPOL1 [HINT, IntAct; PMID 25910212, 25416956]; MKRN3 [HINT, HuRI, IntAct; PMID 25910212, 25416956, 27107012, 32296183]; MTUS2 [HINT, HuRI, IntAct; PMID 25910212, 32296183]; NOTCH2NLA [HINT, IntAct; PMID 25910212, 25416956]; PAK5 [HINT, HuRI, IntAct; PMID 25910212, 32296183]; PDE4DIP [HINT, IntAct; PMID 25910212, 25416956, 31515488]
9. Binding partners, no direction known: PNMA1 [HINT, HuRI, IntAct; PMID 25910212, 25416956, 27107012, 32296183]; PNMA2 [HINT, IntAct; PMID 25910212, 25416956]; PRICKLE1 [HINT, IntAct; PMID 25910212, 25416956]; PRPF31 [HINT, HuRI; PMID 16723661, 17412961, 21784869]; PRPF4 [HINT, Lit-BM-17; PMID 16723661, 19615732, 26496610, 33961781, 38778104]; PRPF6 [HINT, IntAct, Lit-BM-17; PMID 16723661, 28781166, 30315277, 30975767, 33961781, 38658629, 38778104, 22365833]; PSTPIP1 [HINT, HuRI, IntAct; PMID 25910212, 25416956, 32296183]; RBMX [HINT, HuRI, IntAct; PMID 25910212, 34133714, 32296183]; RBMY1A1 [HINT, HuRI, IntAct; PMID 25910212, 32296183]; RBMY1F [HINT, HuRI, IntAct; PMID 25910212, 25416956, 32296183]; SSX2IP [HINT, IntAct; PMID 25910212, 25416956]; STX11 [HINT, IntAct; PMID 25910212, 25416956]; TFIP11 [HINT, HuRI, IntAct; PMID 25910212, 34133714, 25416956, 27107012, 31515488, 32296183]; TLE5 [HINT, HuRI, InnateDB, IntAct; PMID 25910212, 25416956, 27107012, 32296183]; TRIM27 [HINT, IntAct; PMID 25910212, 25416956, 27107012]; TSGA10 [HINT, IntAct; PMID 25910212, 25416956]; ZNF250 [HINT, IntAct; PMID 25910212, 25416956]; ZNF587 [HINT, IntAct; PMID 25910212, 25416956]

Intercellular roles and location: intracellular